anaerobic nitric oxide reductase transcription regulator
KEGG ortholog K12266
Symbol: norR

[Functional classification]
  KEGG Orthology (KO) > Brite Hierarchies > Protein families: genetic information processing > Transcription factors
  Transcription factors > Prokaryotic type > Helix-turn-helix > Other families

[Genes in model organisms]
  Escherichia coli K-12 MG1655: norR
  Pseudomonas aeruginosa PAO1: PA2665

[Cross-references]
  COG: COG3604

[References]
  Gardner AM et al. Flavorubredoxin, an inducible catalyst for nitric oxide reduction and detoxification in Escherichia coli. J Biol Chem 277:8172-7 (2002) doi:10.1074/jbc.M110471200
  Gardner AM et al. Regulation of the nitric oxide reduction operon (norRVW) in Escherichia coli. Role of NorR and sigma54 in the nitric oxide stress response. J Biol Chem 278:10081-6 (2003) doi:10.1074/jbc.M212462200
